Regulon: lmrA regulon
Organism: Bacillus subtilis 168
Source: SubtiWiki
transcriptional regulator
Regulator gene: transcriptional repressor of lmrAB and yxaGH operons (flavonoid and antibiotic resistance)
Function: regulation of lincomycin resistance
Locus: BSU_02680

Repressed targets (5):
Operon qdoI-yxaH
  - qdoI (BSU_39980), Fe-containing quercetin 2,3-dioxygenase
  - yxaH (BSU_39970), unknown
- qdoR (BSU_39990), transcriptional regulator
Operon lmrA-lmrB
  - lmrA (BSU_02680), transcriptional regulator
  - lmrB (BSU_02670), lincomycin-resistance protein
